T-box(Ser) regulon
Lactobacillus rhamnosus GG, RegPrecise 3

Biological process: Amino acid metabolism
Effector: Ser-tRNA
Regulator family: RF00230
Regulog: T-box(Ser) - Lactobacillaceae
Regulator type: RNA regulatory element
Size: 1 genes in 1 operons
Method: comparative genomics reconstruction; positions are relative to the first gene's start codon

Regulated operons:
- serS. Element: AGTAAACACGTCTGA... at -353 (score 73.9). Genes: serS (LGG_01893): Seryl-tRNA synthetase (EC 6.1.1.11).
